A compound

Properties:
- Formula: C42H56O4
- Exact mass: 624.4179
- Mol weight: 624.89

Reactions:
- 2-Ketospirilloxanthin + 2 Oxygen + 4 Reduced ferredoxin + 4 H+ <=> this compound + 3 H2O + 4 Oxidized ferredoxin (R07526, EC 1.14.15.9)

Pathways:
- Carotenoid biosynthesis (map00906)
- Metabolic pathways (map01100)
- Biosynthesis of secondary metabolites (map01110)

Classification:
- Lipids > PR  Prenol lipids > PR01 Isoprenoids > PR0107 C40 isoprenoids (tetraterpenes)

The compound described above: 2,2'-Diketospirilloxanthin
KEGG compound C15885
Also called: 2,2'-Dioxospirilloxanthin

Cross-references:
- PubChem: 47205205
- LIPIDMAPS: LMPR01070154
- KNApSAcK: C00023064
- NIKKAJI: J1.083.651D J104.508C
